Reaction: trehalose monomycolate:D-glucose 6-mycolyltransferase
KEGG reaction R13280

[Equation]
Trehalose monomycolate + D-Glucose <=> alpha,alpha-Trehalose + Glucose monomycolate

[Compounds]
- D-Glucose (C00031, C6H12O6)
- alpha,alpha-Trehalose (C01083, C12H22O11)
- Glucose monomycolate (C22855, C16H28O8R(R1))
- Trehalose monomycolate (C22876, C22H38O13R(R1))

[Substrate-product pairs]
- D-Glucose / Glucose monomycolate (RC00041)
- alpha,alpha-Trehalose / Trehalose monomycolate (RC00041)
- Glucose monomycolate / Trehalose monomycolate (RC03595)

[Pathways]
- Mycolic acid biosynthesis (map00074)
- Metabolic pathways (map01100)

[Modules]
- Mycolic acid biosynthesis, meromycolic acid + alpha-carboxyacyl-CoA + trehalose => TMM => TDM/mAGP/GMM (M00887)

[Enzymes]
- (EC 2.3.1.-)

[Orthologs]
- diacylglycerol O-acyltransferase / trehalose O-mycolyltransferase / mycolyltransferase Ag85 (fbp, K18851)

[Comment]
- general reaction

[References]
- Matsunaga I et al. Mycolyltransferase-mediated glycolipid exchange in Mycobacteria. J Biol Chem 283:28835-41 (2008) PMID:18703502
- Nakao H et al. Mycolyltransferase from Mycobacterium leprae excludes mycolate-containing  glycolipid substrates. J Biochem 146:659-65 (2009) PMID:19628675
